RRP15 (ribosomal RNA processing 15 homolog (S. cerevisiae))
Signalling relations curated in SPIKE. Organism: Homo sapiens.

Interacts with: EIF6 (IP) [PMID 17353931]